(16R)-hydroxy-ent-kauran-19-oate (cpd45667) in ModelSEED biochemistry

formula C20H31O3, charge -1, mass 319.463; SMILES C[C@@]12CCC[C@@](C)(C(=O)[O-])[C@H]1CC[C@@]13C[C@@H](CC[C@H]12)[C@](C)(O)C3; InChIKey XJSSRXITQUJZLO-IVJAHPGJSA-M

Synonyms: (16R)-hydroxy-ent-kauran-19-oic acid

MetaCyc CPD-23581

Formed in:
- (16R)-ent-kauran-16,19-diol => (16R)-hydroxy-ent-kauran-19-oate (rxn60301)
Consumed in:
- O2 + 2 H+ + 2 Reduced-ferredoxins + (16R)-hydroxy-ent-kauran-19-oate <=> 2 H2O + 2 Oxidized-ferredoxins + (11S,16S)-ent-kauran-11,16-epoxy-19-oate (rxn59537)